Toll-like receptor signaling pathway figure supplied by KEGG ]
Finding quasi-modules of human and viral miRNAs: a case study of human cytomegalovirus (HCMV). Isana Veksler-Lublinsky, et al. BMC Bioinformatics. 2012;13:322-322. PMC3598692, F8

Toll-like receptor signaling pathway figure supplied by KEGG [[]]. The genes of module 2 reported in this study (see Results section in the main text) are in red.

Candidate Homo sapiens genes, from OCR of the figure and alias matching: TNF, TOLLIP, ECT, FADD, IL6, TIRAP, CD14, INTU, 100187907, TRAF6, CD4, CTSK
Candidate Mus musculus genes, from OCR of the figure and alias matching: Tnf, Tollip, Fadd, Il6, Tirap, Cd14, Intu, tp, Traf6, Cd4, Ctsk
